Valine, Leucine, and Isoleucine Metabolism in Mus musculus
Subsystem of iMM1415, a genome-scale metabolic model of Mus musculus. It holds 30 reactions and 28 genes.

- 2-Oxoglutarate + L-Isoleucine <-> (S)-3-Methyl-2-oxopentanoate + L-Glutamate in the cytosol. Isoleucine transaminase (EC 2.6.1.42), encoded by Bcat1.
- 2-Oxoglutarate + L-Leucine <-> 4-Methyl-2-oxopentanoate + L-Glutamate in the cytosol. Leucine transaminase (EC 2.6.1.42, 2.6.1.6, 2.6.1.67), encoded by Bcat1.
- 2-Oxoglutarate + L-Valine <-> 3-Methyl-2-oxobutanoate + L-Glutamate in the cytosol. Valine transaminase (EC 2.6.1.42, 2.6.1.6), encoded by Bcat1.
- H+ + (S)-Methylmalonyl-CoA -> CO2 + Propanoyl-CoA in the cytosol. Methylmalonyl-CoA decarboxylase (EC 4.1.1.9, 4.1.1.41), encoded by Mlycd.
- H+ + (S)-Methylmalonyl-CoA -> CO2 + Propanoyl-CoA in the peroxisome/glyoxysome. Methylmalonyl-CoA decarboxylase, peroxisomal (EC 4.1.1.9, 4.1.1.41), encoded by Mlycd.
- 2-Methyl-3-oxopropanoate + L-Glutamate <-> L-3-Amino-isobutanoate + 2-Oxoglutarate in the mitochondria. L-3-aminoisobutyrate transaminase, mitochondrial (EC 2.6.1.40), encoded by Abat or Abat.
- 2-Oxoglutarate + L-Isoleucine <-> (S)-3-Methyl-2-oxopentanoate + L-Glutamate in the mitochondria. Isoleucine transaminase  mitochondrial (EC 2.6.1.42), encoded by Bcat2.
- (S)-3-Methyl-2-oxopentanoate + CoA + NAD+ -> 2-Methylbutanoyl-CoA + CO2 + NADH in the mitochondria. 2-oxoisovalerate dehydrogenase (acylating; 3-methyl-2-oxopentanoate), mitochondrial (EC 1.2.1.25), encoded by (Dbt and (Bckdhb and Bckdha) and Dld) or (Dbt and Dld and (Bckdhb and Bckdha)).
- 2-Methylbutanoyl-CoA + FAD -> Trans-2-Methylbut-2-enoyl-CoA + FADH2 in the mitochondria. 2-methylacyl-coa dehydrogenase, trans-2-Methylbut-2-enoyl-CoA forming (EC 1.3.99.3), encoded by Acadsb or Acadm.
- Trans-2-Methylbut-2-enoyl-CoA + H2O <-> (S)-3-Hydroxy-2-methylbutyryl-CoA in the mitochondria. Enoyl-coa hydratase, 3-Hydroxy-2-methylbutyryl-CoA forming (EC 4.2.1.17), encoded by Echs1 or (Hadha and Hadhb).
- (S)-3-Hydroxy-2-methylbutyryl-CoA + NAD+ <-> 2-Methyl-3-acetoacetyl-CoA + H+ + NADH in the mitochondria. (2S,3S)-3-hydroxy-2-methylbutanoyl-CoA:NAD+ oxidoreductase (EC 1.1.1.35, 1.1.1.178), encoded by Hsd17b10.
- 2-Methyl-3-acetoacetyl-CoA + CoA <-> Acetyl-CoA + Propanoyl-CoA in the mitochondria. Acetyl-CoA C-acyltransferase (EC 2.3.1.9, 2.3.1.16), encoded by Acat1.
- ATP C10H12N5O13P3 + Bicarbonate + Propanoyl-CoA -> ADP C10H12N5O10P2 + H+ + (S)-Methylmalonyl-CoA + Phosphate in the mitochondria. Propionyl-CoA carboxylase, mitochondrial (EC 6.4.1.3), encoded by Pccb and Pcca.
- (R)-Methylmalonyl-CoA <-> (S)-Methylmalonyl-CoA in the mitochondria. Methylmalonyl-CoA epimerase/racemase (EC 5.1.99.1), encoded by Mcee.
- H+ + (S)-Methylmalonyl-CoA -> CO2 + Propanoyl-CoA in the mitochondria. Methylmalonyl-CoA decarboxylase, mitochondrial (EC 4.1.1.9, 4.1.1.41), encoded by Mlycd.
- 2-Oxoglutarate + L-Leucine <-> 4-Methyl-2-oxopentanoate + L-Glutamate in the mitochondria. Leucine transaminase  mitochondrial (EC 2.6.1.42, 2.6.1.6, 2.6.1.67), encoded by Bcat2.
- 4-Methyl-2-oxopentanoate + CoA + NAD+ -> CO2 + Isovaleryl-CoA + NADH in the mitochondria. 2-oxoisovalerate dehydrogenase (acylating; 4-methyl-2-oxopentaoate), mitochondrial (EC 1.2.1.25), encoded by (Dbt and (Bckdhb and Bckdha) and Dld) or (Dbt and Dld and (Bckdhb and Bckdha)).
- FAD + Isovaleryl-CoA -> 3-Methylbut-2-enoyl-CoA + FADH2 in the mitochondria. Isovaleryl-coa dehydrogenase (EC 1.3.99.10, 1.3.8.7, 1.3.8.4), encoded by Ivd.
- 3-Methylbut-2-enoyl-CoA + ATP C10H12N5O13P3 + Bicarbonate <-> 3-Methylglutaconyl-CoA + ADP C10H12N5O10P2 + H+ + Phosphate in the mitochondria. Methylcrotonoyl-CoA carboxylase, mitochondrial (EC 6.4.1.4), encoded by Mccc1 and Mccc2.
- 3-Methylglutaconyl-CoA + H2O <-> Hydroxymethylglutaryl CoA C27H39N7O20P3S in the mitochondria. Methylglutaconyl-coa hydratase (EC 4.2.1.18), encoded by Auh.
- 2-Oxoglutarate + L-Valine <-> 3-Methyl-2-oxobutanoate + L-Glutamate in the mitochondria. Valine transaminase  mitochondiral (EC 2.6.1.42, 2.6.1.6), encoded by Bcat2.
- 3-Methyl-2-oxobutanoate + CoA + NAD+ -> CO2 + Isobutyryl-CoA + NADH in the mitochondria. 2-oxoisovalerate dehydrogenase (acylating; 3-methyl-2-oxobutanoate), mitochondrial (EC 1.2.1.25), encoded by (Dbt and (Bckdhb and Bckdha) and Dld) or (Dbt and Dld and (Bckdhb and Bckdha)).
- FAD + Isobutyryl-CoA -> 2-Methylprop-2-enoyl-CoA + FADH2 in the mitochondria. 2-methylacyl-coa dehydrogenase, 2-Methylprop-2-enoyl-CoA forming (EC 1.3.99.3), encoded by Acadm or Acad8.
- 2-Methylprop-2-enoyl-CoA + H2O <-> (S)-3-Hydroxyisobutyryl-CoA in the mitochondria. Enoyl-coa hydratase, 3-Hydroxyisobutyryl-CoA forming (EC 4.2.1.17), encoded by Echs1 or (Hadha and Hadhb).
- (S)-3-Hydroxyisobutyryl-CoA + H2O -> 3-Hydroxy-2-methylpropanoate + CoA + H+ in the mitochondria. 3-hydroxyisobutyryl-CoA hydrolase, mitochondrial (EC 3.1.2.4), no gene assigned.
- 3-Hydroxy-2-methylpropanoate + NAD+ <-> 2-Methyl-3-oxopropanoate + H+ + NADH in the mitochondria. 3-hydroxyisobutyrate dehydrogenase, mitochondrial (EC 1.1.1.31), encoded by Hibadh.
- 2-Methyl-3-oxopropanoate + CoA + NAD+ -> CO2 + NADH + Propanoyl-CoA in the mitochondria. Methylmalonate-semialdehyde dehydrogenase (EC 1.2.1.27), encoded by Aldh6a1.
- 2-Methyl-3-oxopropanoate + CoA + NAD+ -> H+ + (R)-Methylmalonyl-CoA + NADH in the mitochondria. Malonate-semialdehyde dehydrogenase (acetylating), mitochondrial (EC 1.2.1.18), no gene assigned.
- (R)-Methylmalonyl-CoA <-> Succinyl-CoA in the mitochondria. Methylmalonyl-CoA mutase (EC 5.4.99.2), encoded by Mmut.
- Acetoacetate + Succinyl-CoA <-> Acetoacetyl-CoA + Succinate in the mitochondria. 3-oxoacid CoA-transferase (EC 2.8.3.5), encoded by Oxct1 or Oxct2a.

Genes: Abat, Acat1, Acadsb, Acadm, Ivd, Acad8, Echs1, Hadha, Hadhb, Hsd17b10, Hibadh, Bcat1, Bcat2, Mcee, Mmut, Aldh6a1, Mccc1, Mccc2, Auh, Oxct1, Oxct2a, Dbt, Bckdhb, Bckdha, Dld, Mlycd, Pccb, Pcca